# References for The Chaparone Protein, Xport-A (Xprot-A) Family (TC 8.A.235)

Gaspar, C.J., T. Gomes, J.C. Martins, M.N. Melo, C. Adrain, T.N. Cordeiro, and P.M. Domingos. (2023). Xport-A functions as a chaperone by stabilizing the first five transmembrane domains of rhodopsin-1. iScience 26: 108309.